protein TIF31
KEGG ortholog K03255
Symbol: TIF31, CLU1

Functional classification
- KEGG Orthology (KO) > Brite Hierarchies > Protein families: genetic information processing > Translation factors
- Translation factors > Eukaryotic type > Initiation factors > Initiation associated factors

Genes in model organisms
- Homo sapiens (human): CLUH
- Mus musculus (house mouse): Cluh
- Drosophila melanogaster (fruit fly): clu
- Caenorhabditis elegans (nematode): clu-1
- Saccharomyces cerevisiae (budding yeast): CLU1
- Arabidopsis thaliana (thale cress): AT1G01320, AT1G15290, NOXY38, AT4G28080
- Rattus norvegicus (rat): Cluh
- Danio rerio (zebrafish): si:ch211-166a6.5, cluha
- Schizosaccharomyces pombe (fission yeast): clu1
- Oryza sativa japonica (Japanese rice): 4328917, 4330529, 4337192, 4343046

References
- Vornlocher HP et al. A 110-kilodalton subunit of translation initiation factor eIF3 and an associated 135-kilodalton protein are encoded by the Saccharomyces cerevisiae TIF32 and TIF31 genes. J Biol Chem 274:16802-12 (1999) doi:10.1074/jbc.274.24.16802
- Fields SD et al. The S. cerevisiae CLU1 and D. discoideum cluA genes are functional homologues that influence mitochondrial morphology and distribution. J Cell Sci 111 ( Pt 12):1717-27 (1998) PMID:9601101
